Pathway figure: Sterol regulatory element-binding protein (SREBP) pathway is a master regulator of cellular lipid droplet (LD) metabolism
Paper: Hijacking of Lipid Droplets by Hepatitis C, Dengue and Zika Viruses—From Viral Protein Moonlighting to Extracellular Release. Alexandra P.M. Cloherty, et al. Int J Mol Sci. 2020 Nov;21(21):7901. PMC7662613, F1

Caption: The sterol regulatory element-binding protein (SREBP) pathway is a master regulator of cellular lipid droplet (LD) metabolism. LDs are spherical organelles composed of a phospholipid monolayer surrounding a core of neutral lipids. LDs have been described in both the cytoplasm (cLDs) and nucleus (nLDs) of homeostatic cells, with cLDs being better described. cLDs serve as docking platforms for Class I and Class II host LD proteins. LD metabolism is controlled by endoplasmic reticulum (ER)- and nuclear membrane-bound proteins called SREBPs, which control expression of key target genes involved in the biosynthesis and uptake of cholesterol and other lipids. When sterol levels are high, SREBPs are retained in an inactive state in the ER by SREBP-cleavage activating protein (SCAP) and insulin-induced gene (INSIG) (1). When sterol levels are low, INSIG dissociates from SCAP at the ER (2) and coat protein II (COPII)-coated vesicles transport SREBP-SCAP complexes to the Golgi apparatus (3), where the active N-terminal portion of SREBPs is cleaved by site-1 protease (S1P) (4) and site-2 protease (S2P) (5). The N-terminal portion of SREBPs then translocates to the nucleus (6) to act as a transcription factor coordinating expression of many lipid-metabolism related genes (7) that can subsequently impact LD biogenesis. SREBP regulation of LD metabolism can be further fine-tuned by exosome-packaged host microRNAs (miR) such as miR-29 (inhibits SCAP and SREBP-1 expression), miR-33 (inhibits SREBP-1 expression) and miR-24 (inhibits INSIG expression). SREBP-regulated LD homeostasis also intersects with other cellular pathways such as lipophagy, which catabolizes LDs in microtubule-associated protein light chain 3 (LC3)-decorated autophagosomes to liberate their component lipids.
